OAS3 (2-5-oligoadenylate synthetase 3, 100kDa)
Signalling relations curated in SPIKE. Organism: Homo sapiens.

Member of: OAS (family)